iECNA114_1301: Murein Biosynthesis
Organism: Escherichia coli NA114
15 reactions and 10 genes.
The model file names no subsystems; reactions are grouped by the subsystem or pathway that their identifiers have in BiGG, VMH, KEGG or MetaCyc, so a group may be only a fragment of its pathway.

- 2 Undecaprenyl-diphospho-N-acetylmuramoyl-(N-acetylglucosamine)-L-ala-D-glu-meso-2,6-diaminopimeloyl-D-ala-D-ala [cytosol] -> 2 H+ [cytosol] + Two linked disacharide pentapeptide murein units (uncrosslinked, middle of chain) [periplasm] + 2 Undecaprenyl diphosphate [cytosol]. Murein polymerizing transglycosylase, encoded by (mrcA [ECNA114_3493] and mviN [ECNA114_1127]) or (mrcB [ECNA114_0138] and mviN [ECNA114_1127]) or (mviN [ECNA114_1127] and pbpC [ECNA114_2597]). MetaNetX MNXR143249.
- Two linked disacharide pentapeptide murein units (uncrosslinked, middle of chain) -> D-Alanine + Two disacharide linked murein units, pentapeptide crosslinked tetrapeptide (A2pm->D-ala) (middle of chain) in the periplasm. Murein crosslinking transpeptidase 1A:(A2pm->D-ala) (periplasm), encoded by ftsI [ECNA114_0077] or mrdA [ECNA114_0575] or mrcB [ECNA114_0138] or mrcA [ECNA114_3493]. MetaNetX MNXR101426.
- H2O + Two disacharide linked murein units, pentapeptide crosslinked tetrapeptide (A2pm->D-ala) (middle of chain) -> D-Alanine + Two disacharide linked murein units, tetrapeptide corsslinked tetrapeptide (A2pm->D-ala) (middle of chain) in the periplasm. Murein D,D-carboxypeptidase (murein5px4p) (periplasm) (EC 3.4.16.4), encoded by dacA [ECNA114_0571] or dacB [ECNA114_3261] or dacC [ECNA114_0781] or dacD [ECNA114_0899]. MetaNetX MNXR143206.
- H2O + Two disacharide linked murein units, pentapeptide crosslinked tetrapeptide (A2pm->D-ala) (middle of chain) -> D-Alanyl-D-alanine + Two disacharide linked murein units, tripeptide crosslinked tetrapeptide (A2pm->D-ala) (middle of chain) in the periplasm. Murein L,D-carboxypeptidase (murein5px4p) (periplasm) (EC 3.4.17.13), no gene assigned. MetaNetX MNXR143237.
- Two linked disacharide pentapeptide murein units (uncrosslinked, middle of chain) -> D-Alanyl-D-alanine + Two disacharide linked murein units, pentapeptide corsslinked tripeptide (A2pm->A2pm) (middle of chain) in the periplasm. Murein crosslinking transpeptidase 1B:(A2pm->A2pm) (periplasm), encoded by mrcB [ECNA114_0138] or mrcA [ECNA114_3493]. MetaNetX MNXR143204.
- H2O + Two disacharide linked murein units, pentapeptide corsslinked tripeptide (A2pm->A2pm) (middle of chain) -> D-Alanyl-D-alanine + Two disacharide linked murein units, tripeptide crosslinked tripeptide (A2pm->A2pm) (middle of chain) in the periplasm. Murein L,D-carboxypeptidase (murein5px3p) (periplasm) (EC 3.4.17.13), no gene assigned. MetaNetX MNXR143241.
- H2O + Two linked disacharide pentapeptide murein units (uncrosslinked, middle of chain) -> D-Alanine + Two linked disacharide pentapeptide and tetrapeptide murein units (uncrosslinked, middle of chain) in the periplasm. Murein D,D-carboxypeptidase (murein5p5p) (periplasm) (EC 3.4.16.4), encoded by dacA [ECNA114_0571] or dacB [ECNA114_3261] or dacC [ECNA114_0781] or dacD [ECNA114_0899]. MetaNetX MNXR101431.
- H2O + Two linked disacharide pentapeptide and tetrapeptide murein units (uncrosslinked, middle of chain) -> D-Alanine + Two linked disacharide tetrapeptide murein units (uncrosslinked, middle of chain) in the periplasm. Murein D,D-carboxypeptidase (murein5p4p) (periplasm) (EC 3.4.16.4), encoded by dacA [ECNA114_0571] or dacB [ECNA114_3261] or dacC [ECNA114_0781] or dacD [ECNA114_0899]. MetaNetX MNXR143208.
- H2O + Two linked disacharide tetrapeptide murein units (uncrosslinked, middle of chain) -> D-Alanine + Two linked disacharide tetrapeptide and tripeptide murein units (uncrosslinked, middle of chain) in the periplasm. Murein L,D-carboxypeptidase (murein4p4p) (periplasm) (EC 3.4.17.13), no gene assigned. MetaNetX MNXR143238.
- H2O + Two linked disacharide tetrapeptide and tripeptide murein units (uncrosslinked, middle of chain) -> D-Alanine + Two linked disacharide tripeptide murein units (uncrosslinked, middle of chain) in the periplasm. Murein L,D-carboxypeptidase (murein4p3p) (periplasm) (EC 3.4.17.13), no gene assigned. MetaNetX MNXR143240.
- Two linked disacharide pentapeptide murein units (uncrosslinked, middle of chain) [periplasm] + Undecaprenyl-diphospho-N-acetylmuramoyl-(N-acetylglucosamine)-L-ala-D-glu-meso-2,6-diaminopimeloyl-D-ala-D-ala [cytosol] -> H+ [cytosol] + Three linked disacharide pentapeptide murein units (uncrosslinked, middle of chain) [periplasm] + Undecaprenyl diphosphate [cytosol]. Murein polymerizing transglycosylase 2 (three linked units), encoded by (mrcA [ECNA114_3493] and mviN [ECNA114_1127]) or (mrcB [ECNA114_0138] and mviN [ECNA114_1127]) or (mviN [ECNA114_1127] and pbpC [ECNA114_2597]). MetaNetX MNXR143250.
- Three linked disacharide pentapeptide murein units (uncrosslinked, middle of chain) -> 2 D-Alanine + Three disacharide linked murein units (pentapeptide crosslinked tetrapeptide (A2pm->D-ala) tetrapeptide corsslinked tetrapeptide (A2pm->D-ala)) (middle of chain) in the periplasm. Murein crosslinking transpeptidase 1A:(A2pm->D-ala) (periplasm), encoded by ftsI [ECNA114_0077] or mrdA [ECNA114_0575] or mrcA [ECNA114_3493] or mrcB [ECNA114_0138]. MetaNetX MNXR143205.
- H2O + Three disacharide linked murein units (pentapeptide crosslinked tetrapeptide (A2pm->D-ala) tetrapeptide corsslinked tetrapeptide (A2pm->D-ala)) (middle of chain) -> D-Alanine + Three disacharide linked murein units (tetrapeptide crosslinked tetrapeptide (A2pm->D-ala) & tetrapeptide corsslinked tetrapeptide (A2pm->D-ala)) (middle of chain) in the periplasm. Murein D,D-carboxypeptidase (murein5px4px4p) (periplasm) (EC 3.4.16.4), encoded by dacA [ECNA114_0571] or dacB [ECNA114_3261] or dacC [ECNA114_0781] or dacD [ECNA114_0899]. MetaNetX MNXR143207.
- H2O + Two linked disacharide pentapeptide murein units (uncrosslinked, middle of chain) -> D-Alanyl-D-alanine + Two linked disacharide pentapeptide and tripeptide murein units (uncrosslinked, middle of chain) in the periplasm. Murein L,D-carboxypeptidase (murein5p5p) (periplasm) (EC 3.4.17.13), no gene assigned. MetaNetX MNXR143239.
- H2O + Two linked disacharide pentapeptide and tripeptide murein units (uncrosslinked, middle of chain) -> D-Alanine + Two linked disacharide tetrapeptide and tripeptide murein units (uncrosslinked, middle of chain) in the periplasm. Murein D,D-carboxypeptidase (murein5p3p) (periplasm) (EC 3.4.16.4), encoded by dacA [ECNA114_0571] or dacB [ECNA114_3261] or dacC [ECNA114_0781] or dacD [ECNA114_0899]. MetaNetX MNXR143209.

Genes: ftsI, mrdA, mrcB, mrcA, dacA, dacB, dacC, dacD, mviN, pbpC